# indole-3-acetate biosynthesis IV (bacteria) (PWY-5025)

Organism: Pseudomonas aeruginosa PAO1
Source: PAMDB

## Proteins
probable amidase (PA4342); hypothetical protein (PA4163); aliphatic amidase (amiE, PA3366); probable amidase (PA0704); probable amidase (PA0202)

## Metabolites
indole-3-acetate; ammonium; H2O; indole-3-acetonitrile; indole-3-acetamide